Anastrozole
Homo sapiens, Comparative Toxicogenomics Database, MeSH D000077384

Anastrozole results in decreased expression of protein:
- GJA1 (PMID 29180066)
- MKI67 (PMID 15767642)
- PGR (PMID 16002280)

Anastrozole results in decreased activity of protein:
- CYP19A1 (PMID 15837728)
- POR (PMID 35206146)

Interactions in context:
- [Oleic Acid co-treated with Anastrozole] affects the localization of CYCS protein (PMID 24161488)
- [Olive Oil co-treated with Anastrozole] affects the localization of CYCS protein (PMID 24161488)
- [Tamoxifen co-treated with Anastrozole] results in decreased expression of MKI67 protein (PMID 15767642)
- Anastrozole inhibits the reaction [SLC22A2 protein results in increased uptake of 4-(4-dimethylaminostyryl)-1-methylpyridinium] (PMID 21599003)

Effects on cell and tissue processes:
- [Anastrozole co-treated with Tretinoin] results in increased cell death, in Lung, Cell Line, Tumor (PMID 26498558)
- Anastrozole inhibits the reaction [Testosterone results in increased cell population proliferation], in Breast, Cell Line, Tumor (PMID 16263272)
